smn1 (ZFIN:ZDB-GENE-990715-16)
Organism: Danio rerio
Type: Gene Ontology causal activity model

Annotated activities:
- smn1 acts causally upstream of or within axonogenesis [PMID 25075304]
- smn1 acts causally upstream of or within axon development [PMID 23459934]
- smn1 acts causally upstream of or within mRNA splicing, via spliceosome [PMID 24218366]
- smn1 acts causally upstream of or within neuromuscular junction development [PMID 22496553]
- smn1 acts causally upstream of or within axon extension [PMID 25088406]
- smn1 acts causally upstream of or within peripheral nervous system neuron axonogenesis [PMID 23459934]
- smn1 acts causally upstream of or within dendrite development [PMID 25180019]
- smn1 acts causally upstream of or within motor neuron axon guidance [PMID 24067532]
- smn1 acts causally upstream of or within regulation of axon extension involved in axon guidance [PMID 28132687]
- smn1 acts causally upstream of or within regulation of neuromuscular junction development [PMID 28132687]
- smn1 acts causally upstream of or within positive regulation of oxidative phosphorylation [PMID 28426667]